Subunit: SMARCA4
Organism: Homo sapiens

Complexes listed under this subunit:
- SMARCA4, BRD3 [PDB; PDB:6bgh]
- SMARCA4 x2 [PDB; PDB:7td9, PDB:5ea1, PDB:6zs2, PDB:5dkd]
- Cebpa-Smarca2 complex: CEBPA, SMARCA2, SMARCA4 [Compleat; PMID 15716955]
- VHL x2, SMARCA4 x2, ELOC x2, ELOB x2 [PDB; PDB:8qjr, PDB:8g1q, PDB:6hr2]
- ARID1A, SMARCA4, SMARCB1, SMARCC2 x2, DPF2, SMARCE1, SMARCD1 [PDB; PDB:6lth]
- ETS2-SMARCA4-INI1 complex: ETS2, SMARCA4, SMARCB1 [CORUM, Compleat; PMID 12637547]
- WINAC complex: SMARCA2, SMARCA4, TOP2B, CHAF1A, SMARCC1, BAZ1B [Compleat; PMID 12837248]
- BRD7-SWI–SNF-SUZ12 complex: SMARCA2, SMARCA4, SUZ12, BRD7, PRMT7 [CORUM; PMID 21447565]
- Smarcb1/Ini1-Smarca2-Mecp2 complex: SMARCA2, SMARCA4, MECP2, SMARCB1 [Compleat; PMID 15696166]
- GST-Smad2: SMARCA4, ARID1B, SMARCC2, CREBBP, SMARCC1, ERBIN, TRIM33, NCOA3 [Compleat; PMID 18003620]
- Ets2-Ini1-Smarce1-Smarca4 complex: ETS2, SMARCA2, SMARCA4, SMARCB1, SMARCE1 [Compleat; PMID 12637547]
- BRD7-CBP-SWI–SNF complex: PRMT5, SMARCA2, SMARCA4, PHF10, SMARCE1, BRD7, PAG1 [CORUM; PMID 21447565]
- N-CoR-1: NCOR1, SMARCA4, SMARCB1, TRIM28, SF3A1, SRCAP, SMARCC2, SMARCC1, SAP130 [Compleat; PMID 11013263]
- GST-Smad3: NCOR1, SMARCA4, ARID1B, SMARCC2, CREBBP, SMARCC1, ERBIN, TRIM33, NCOR2, NCOA3 [Compleat; PMID 18003620]
- p300-CBP-p270-SWI/SNF complex: ARID1A, SMARCA4, EP300, SMARCB1, SMARCC2, CREBBP, SMARCC1 [CORUM, Compleat; PMID 9584200]
- NCOR1 complex: HDAC3, NCOR1, SMARCA4, SMARCB1, TRIM28, SF3B3, SF3A1, SRCAP, SMARCC2, SMARCC1 [CORUM, Compleat; PMID 11013263]
- RSmad complex: SMARCA4, SMAD3, SMAD4, SMAD2, ARID1B, SMARCC2, CREBBP, SMARCC1, TRIM33, NCOA3 [CORUM, Compleat; PMID 16751102]